SynGO synapse annotation of Dbn1
Organism: Rattus norvegicus
Type: Gene Ontology causal activity model
Rationale: Immuno-EM for drebrin A in neonatal tissue shows sub-membraneous labeling of drebrin A preferentially at developing, immature synaptic structures, more than at synaptic structures that have characteristics of more developed synapses. Based on these data it cannot be derived whether drebrin A is directly anchored in or to the membrane, more likely it is in close proximity, rather than directly attached.. Experimental description: from M&M: "For the light and electron microscopic studies, Wistar rats were purchased from Charles River"
Gene products: Dbn1

Annotated activities:
1. activity of Dbn1 [electron microscopy, immunodetection assay: PMID 15700273]
   occurs in: postsynaptic membrane (part of hippocampal formation) [PMID 15700273]